Target: FXYD3
Organism: Homo sapiens
Identifier: Q14802
Protein name: FXYD domain-containing ion transport regulator 3

Regulation collected from pathway and interaction resources:
AR (Androgen receptor) induces transcription of FXYD3 [DoRothEA-A, DoRothEA-reviews, HTRIdb, IntAct, DoRothEA confidence A; PMID 20610535]
SMAD2 (SMAD family member 2) represses transcription of FXYD3 [ExTRI, NTNU.Curated; PMID 21372379]
ZEB1 (Zinc finger E-box-binding homeobox 1) represses transcription of FXYD3 [ENCODE-distal, ExTRI, NTNU.Curated; PMID 21372379]
Binding partners, no direction known: FBXL12 [HPRD, SPIKE; PMID 16169070]; NR4A1 [HPRD, SPIKE; PMID 16169070, 16713569]; SERBP1 [HPRD, SPIKE; PMID 16169070, 17145710]

Intercellular roles and location: intracellular, plasma membrane, plasma membrane transmembrane, receptor, transmembrane, transmembrane predicted